MNXR189301: cellobiose epimerase

Reaction: lactose (MNXM1104432) = epilactose (MNXM43856)
Mass and charge balanced.
Compounds:
- lactose (MNXM1104432; chebi:17716), C12H22O11, charge 0, SMILES OC[C@H]1O[C@@H](O[C@H]2[C@H](O)[C@@H](O)C(O)O[C@@H]2CO)[C@H](O)[C@@H](O)[C@H]1O
- epilactose (MNXM43856; chebi:59563), C12H22O11, charge 0, SMILES OC[C@H]1O[C@@H](O[C@H]2[C@H](O)[C@H](O)C(O)O[C@@H]2CO)[C@H](O)[C@@H](O)[C@H]1O
EC numbers: 5.1.3.11 (cellobiose epimerase)

The same reaction in each source database:
- MetaCyc RXN-15709: lactose <=> epilactose
